Genetic model depicting the role of RgdA in A
The Putative APSES Transcription Factor RgdA Governs Growth, Development, Toxigenesis, and Virulence in Aspergillus fumigatus. Sang-Cheol Jun, et al. mSphere. 2020 Nov-Dec;5(6):e00998-20. PMC7657592, F9

Genetic model depicting the role of RgdA in A. fumigatus. RgdA negatively regulates the cAMP-PKA signaling and SakA MAP kinase pathway. The lack of RgdA leads to the enhanced activation of the cAMP-PKA signaling pathway and SakA MAP kinase pathway, which in turn leads to increased expression of gli genes, dpr genes, and rod genes.
